tagDEF
Bacillus subtilis 168, DBTBS 4.1

Genes; Synonyms; Direction; Genome position; function, COG ID and conserved groups, where given
tagD; -; 3680581..3680970; COG0615MI; tagD-STA
tagE; gtaD; -; 3678399..3680420; COG0438M
tagF; rodC; -; 3676159..3678399; COG1887M
Operon evidence: Genome analysis
Reference: Honeyman AL & Stewart GC (1989), Rosenberg M & Court D (1979)
Comments: Honeyman & Stewart propose that the ATTTTATAAAAT inverted repeat in front of the terminator hairpin functions to slow the RNA polymerase prior to transcription termination.
Binding factor
Regulation; Location; Absolute position; Binding seq.(cis-element); Experimental evidence
PhoP; Negative; -81:-12; 3681114..3681174; GTCTGAGTGTAATTACATATTTTGGAATGTTTTTCTCCTCATGAGTACTTAACCTTTTTTA
Liu W, et al. (1998): DB FT
PhoP; Negative; +122:+168; 3680924..3680970; ATGAAAAAAGTTATCACATATGGAACTTTTGATTTACTGCATTGGGG
Liu W, et al. (1998): DB FT
PhoP; Negative; +79:+106; 3680986..3681013; TGTTTTTAATAGTGTTTAACATTAGGAA
Liu W, et al. (1998): DB FT
SigA; Promoter; -40:+6; 3681086..3681131; AGTACTTAACCTTTTTTAGGCGGTATGCTATAATTAATGATCAGTG
Mauel C, et al. (1995): PE
YycF; Positive; -177:-147; 3681238..3681268; CAAAGGATTAACATTATCTTTACATTAAATT
Howell A, et al. (2003): HM FT
Terminator sequence; Absolute position; Position from stop codon; Free energy [kcal/mol]
Downstream of
TGTATAGCTGTCGATTTTTCGGCAGCTTTTTAGATACTTGTT >>>>>>>>> <<<<<<<<<
tagF
